MNXR167706: reaction in the MetaNetX namespace

Reaction: reduced [NADPH--hemoprotein reductase] (MNXM1090405) + (5Z,8Z,11Z,14Z,17Z)-eicosapentaenoate (MNXM727959) + O2 (MNXM735438) = oxidized [NADPH--hemoprotein reductase] (MNXM1090406) + 19-hydroxy-(5Z,8Z,11Z,14Z,17Z)-eicosapentaenoate (MNXM146872) + H2O (WATER)
Not balanced or not checked.
Compounds:
- reduced [NADPH--hemoprotein reductase] (MNXM1090405; rheaG:11964)
- (5Z,8Z,11Z,14Z,17Z)-eicosapentaenoate (MNXM727959; chebi:58562), C20H29O2, charge -1, SMILES CC/C=C\C/C=C\C/C=C\C/C=C\C/C=C\CCCC(=O)[O-]
- O2 (MNXM735438; chebi:15379), O2, charge 0, SMILES O=O
- oxidized [NADPH--hemoprotein reductase] (MNXM1090406; rheaG:11965)
- 19-hydroxy-(5Z,8Z,11Z,14Z,17Z)-eicosapentaenoate (MNXM146872; chebi:76636), C20H29O3, charge -1, SMILES CC(O)/C=C\C/C=C\C/C=C\C/C=C\C/C=C\CCCC(=O)[O-]
- H2O (WATER; mnx:WATER), H2O, charge 0, SMILES [H]O[H]

The same reaction in each source database:
- Rhea 39787: (5Z,8Z,11Z,14Z,17Z)-eicosapentaenoate + reduced [NADPH--hemoprotein reductase] + O2 = 19-hydroxy-(5Z,8Z,11Z,14Z,17Z)-eicosapentaenoate + oxidized [NADPH--hemoprotein reductase] + H2O + H(+)
